Peptidoglycan biosynthesis in Alcanivorax borkumensis (strain ATCC 700651 / DSM 11573 / NCIMB 13689 / SK2)

Class: Cell wall biogenesis

Member: D-alanine--D-alanine ligase, gene ddl (ABO_0600), UniProt Q0VS00, EC 6.3.2.4
  2 D-alanine + ATP = D-alanyl-D-alanine + ADP + phosphate + H(+) [RHEA:11224]
  Cofactors: Mg(2+), Mn(2+)
  Location: Cytoplasm
  Evidence for the pathway: by sequence model
Member: Probable peptidoglycan glycosyltransferase FtsW, gene ftsW (ABO_0597), UniProt Q0VS03, EC 2.4.99.28
  [GlcNAc-(1->4)-Mur2Ac(oyl-L-Ala-gamma-D-Glu-L-Lys-D-Ala-D-Ala)](n)-di-trans,octa-cis-undecaprenyl diphosphate + beta-D-GlcNAc-(1->4)-Mur2Ac(oyl-L-Ala-gamma-D-Glu-L-Lys-D-Ala-D-Ala)-di-trans,octa-cis-undecaprenyl diphosphate = [GlcNAc-(1->4)-Mur2Ac(oyl-L-Ala-gamma-D-Glu-L-Lys-D-Ala-D-Ala)](n+1)-di-trans,octa-cis-undecaprenyl diphosphate + di-trans,octa-cis-undecaprenyl diphosphate + H(+) [RHEA:23708]
  Location: Cell inner membrane; Multi-pass membrane protein
  Function: Peptidoglycan polymerase that is essential for cell division.
  Evidence for the pathway: by sequence model
Member: Phospho-N-acetylmuramoyl-pentapeptide-transferase, gene mraY (ABO_0595), UniProt Q0VS05, EC 2.7.8.13
  UDP-N-acetyl-alpha-D-muramoyl-L-alanyl-gamma-D-glutamyl-meso-2,6-diaminopimeloyl-D-alanyl-D-alanine + di-trans,octa-cis-undecaprenyl phosphate = di-trans,octa-cis-undecaprenyl diphospho-N-acetyl-alpha-D-muramoyl-L-alanyl-D-glutamyl-meso-2,6-diaminopimeloyl-D-alanyl-D-alanine + UMP [RHEA:28386]
  Cofactors: Mg(2+)
  Location: Cell inner membrane; Multi-pass membrane protein
  Function: Catalyzes the initial step of the lipid cycle reactions in the biosynthesis of the cell wall peptidoglycan: transfers peptidoglycan precursor phospho-MurNAc-pentapeptide from UDP-MurNAc-pentapeptide onto the lipid carrier undecaprenyl phosphate, yielding undecaprenyl-pyrophosphoryl-MurNAc-pentapeptide, known as lipid I.
  Evidence for the pathway: by sequence model
Member: Biosynthetic peptidoglycan transglycosylase, gene mtgA (ABO_2434), UniProt Q0VLR6, EC 2.4.99.28
  [GlcNAc-(1->4)-Mur2Ac(oyl-L-Ala-gamma-D-Glu-L-Lys-D-Ala-D-Ala)](n)-di-trans,octa-cis-undecaprenyl diphosphate + beta-D-GlcNAc-(1->4)-Mur2Ac(oyl-L-Ala-gamma-D-Glu-L-Lys-D-Ala-D-Ala)-di-trans,octa-cis-undecaprenyl diphosphate = [GlcNAc-(1->4)-Mur2Ac(oyl-L-Ala-gamma-D-Glu-L-Lys-D-Ala-D-Ala)](n+1)-di-trans,octa-cis-undecaprenyl diphosphate + di-trans,octa-cis-undecaprenyl diphosphate + H(+) [RHEA:23708]
  Location: Cell inner membrane; Single-pass membrane protein
  Function: Peptidoglycan polymerase that catalyzes glycan chain elongation from lipid-linked precursors.
  Evidence for the pathway: by sequence model
Member: UDP-N-acetylglucosamine 1-carboxyvinyltransferase, gene murA (ABO_0560), UniProt Q0VS40, EC 2.5.1.7
  phosphoenolpyruvate + UDP-N-acetyl-alpha-D-glucosamine = UDP-N-acetyl-3-O-(1-carboxyvinyl)-alpha-D-glucosamine + phosphate [RHEA:18681]
  Location: Cytoplasm
  Function: Cell wall formation. Adds enolpyruvyl to UDP-N-acetylglucosamine.
  Evidence for the pathway: by sequence model
Member: UDP-N-acetylenolpyruvoylglucosamine reductase, gene murB (ABO_1059), UniProt Q0VQP1, EC 1.3.1.98
  UDP-N-acetyl-alpha-D-muramate + NADP(+) = UDP-N-acetyl-3-O-(1-carboxyvinyl)-alpha-D-glucosamine + NADPH + H(+) [RHEA:12248]
  Cofactors: FAD
  Location: Cytoplasm
  Function: Cell wall formation.
  Evidence for the pathway: by sequence model
Member: UDP-N-acetylmuramate--L-alanine ligase, gene murC (ABO_0599), UniProt Q0VS01, EC 6.3.2.8
  UDP-N-acetyl-alpha-D-muramate + L-alanine + ATP = UDP-N-acetyl-alpha-D-muramoyl-L-alanine + ADP + phosphate + H(+) [RHEA:23372]
  Location: Cytoplasm
  Function: Cell wall formation.
  Evidence for the pathway: by sequence model
Member: UDP-N-acetylmuramoylalanine--D-glutamate ligase, gene murD (ABO_0596), UniProt Q0VS04, EC 6.3.2.9
  UDP-N-acetyl-alpha-D-muramoyl-L-alanine + D-glutamate + ATP = UDP-N-acetyl-alpha-D-muramoyl-L-alanyl-D-glutamate + ADP + phosphate + H(+) [RHEA:16429]
  Location: Cytoplasm
  Function: Cell wall formation. Catalyzes the addition of glutamate to the nucleotide precursor UDP-N-acetylmuramoyl-L-alanine (UMA).
  Evidence for the pathway: by sequence model
Member: UDP-N-acetylmuramoyl-L-alanyl-D-glutamate--2,6-diaminopimelate ligase, gene murE (ABO_0593), UniProt Q0VS07, EC 6.3.2.13
  UDP-N-acetyl-alpha-D-muramoyl-L-alanyl-D-glutamate + meso-2,6-diaminopimelate + ATP = UDP-N-acetyl-alpha-D-muramoyl-L-alanyl-gamma-D-glutamyl-meso-2,6-diaminopimelate + ADP + phosphate + H(+) [RHEA:23676]
  Cofactors: Mg(2+)
  Location: Cytoplasm
  Function: Catalyzes the addition of meso-diaminopimelic acid to the nucleotide precursor UDP-N-acetylmuramoyl-L-alanyl-D-glutamate (UMAG) in the biosynthesis of bacterial cell-wall peptidoglycan.
  Evidence for the pathway: by sequence model
Member: UDP-N-acetylglucosamine--N-acetylmuramyl-(pentapeptide) pyrophosphoryl-undecaprenol N-acetylglucosamine transferase, gene murG (ABO_0598), UniProt Q0VS02, EC 2.4.1.227
  di-trans,octa-cis-undecaprenyl diphospho-N-acetyl-alpha-D-muramoyl-L-alanyl-D-glutamyl-meso-2,6-diaminopimeloyl-D-alanyl-D-alanine + UDP-N-acetyl-alpha-D-glucosamine = di-trans,octa-cis-undecaprenyl diphospho-[N-acetyl-alpha-D-glucosaminyl-(1->4)]-N-acetyl-alpha-D-muramoyl-L-alanyl-D-glutamyl-meso-2,6-diaminopimeloyl-D-alanyl-D-alanine + UDP + H(+) [RHEA:31227]
  Location: Cell inner membrane; Peripheral membrane protein; Cytoplasmic side
  Function: Cell wall formation. Catalyzes the transfer of a GlcNAc subunit on undecaprenyl-pyrophosphoryl-MurNAc-pentapeptide (lipid intermediate I) to form undecaprenyl-pyrophosphoryl-MurNAc-(pentapeptide)GlcNAc (lipid intermediate II).
  Evidence for the pathway: by sequence model
